# CYP11B2
Organism: Homo sapiens
Protein name: Cytochrome P450 11B2, mitochondrial

Receptors in cell-cell communication lists:
- NR3C1 (Glucocorticoid receptor): listed by OmniPath ligrecextra; PMID 28116713
- NR3C2 (Mineralocorticoid receptor): listed by OmniPath ligrecextra; PMID 28116713